MNXR131710: inositol-phosphate phosphatase

Reaction: Propan-1-ol 2-phosphate (MNXM168914) + H2O (WATER) = 1-propanol (MNXM6396) + phosphate (MNXM9)
Not balanced or not checked.
Compounds:
- Propan-1-ol 2-phosphate (MNXM168914; sabiorkM:28317), C3H9O5P, charge 0, SMILES CC(CO)OP(=O)(O)O
- H2O (WATER; mnx:WATER), H2O, charge 0, SMILES [H]O[H]
- 1-propanol (MNXM6396; chebi:28831), C3H8O, charge 0, SMILES CCCO
- phosphate (MNXM9; chebi:43474), HO4P, charge -2, SMILES [H]OP(=O)([O-])[O-]
EC numbers: 3.1.3.25 (inositol-phosphate phosphatase)

The same reaction in each source database:
- SABIO-RK 13054: H2O + Propan-1-ol 2-phosphate = Phosphate + 1-Propanol
